Reaction: S-adenosyl-L-homocysteine + H(+) + 3-hydroxy-4-methylanthranilate = 3-hydroxyanthranilate + S-adenosyl-L-methionine
Mass and charge balanced.
Compounds:
- S-adenosyl-L-homocysteine (MNXM1102167; chebi:57856), C14H20N6O5S, charge 0, SMILES NC1=NC=NC2=C1N=CN2[C@@H]1O[C@H](CSCC[C@H]([NH3+])C(=O)[O-])[C@@H](O)[C@H]1O
- H(+) (MNXM1; mnx:PROTON), H, charge 1, SMILES [H+]
- 3-hydroxy-4-methylanthranilate (MNXM4334; chebi:36558), C8H8NO3, charge -1, SMILES CC1=C(O)C(N)=C(C(=O)[O-])C=C1
- 3-hydroxyanthranilate (MNXM1108156; chebi:36559), C7H6NO3, charge -1, SMILES NC1=C(C(=O)[O-])C=CC=C1O
- S-adenosyl-L-methionine (MNXM1363767; chebi:59789), C15H23N6O5S, charge 1, SMILES C[S+](CC[C@H]([NH3+])C(=O)[O-])C[C@H]1O[C@@H](N2C=NC3=C2N=CN=C3N)[C@H](O)[C@@H]1O

The same reaction in each source database:
- KEGG: S-Adenosyl-L-methionine + 3-Hydroxyanthranilate <=> S-Adenosyl-L-homocysteine + 3-Hydroxy-4-methylanthranilate
- MetaCyc: S-adenosyl-L-methionine + 3-hydroxyanthranilate => H+ + S-adenosyl-L-homocysteine + 3-hydroxy-4-methylanthranilate
- Rhea: 3-hydroxyanthranilate + S-adenosyl-L-methionine = 3-hydroxy-4-methylanthranilate + S-adenosyl-L-homocysteine + H(+)
- ModelSEED: S-Adenosyl-L-methionine + 3-Hydroxyanthranilate = S-Adenosyl-homocysteine + H+ + 3-Hydroxy-4-methylanthranilate

Names: S-adenosyl-L-methionine:3-hydroxyanthranilate 4-C-methyltransferase; S-Adenosyl-L-methionine:3-hydroxyanthranilate 4-C-methyltransferase; 3-hydroxyanthranilate 4-C-methyltransferase; 3-hydroxyanthranilate 4-methyltransferase; R02667
EC numbers: 2.1.1.97 (3-hydroxyanthranilate 4-C-methyltransferase)
Source identifiers: KEGG R02667, MetaCyc 2.1.1.97-RXN, Rhea 17833, ModelSEED rxn01929
MetaNetX MNXR107653
